Pathway figure: Potential anti-inflammatory effects of estrogens on hypothalamic inflammatory processes induced by overnutrition
Paper: Estrogen, astrocytes and the neuroendocrine control of metabolism. E. Fuente-Martin, et al. Rev Endocr Metab Disord. 2013;14(4):331-338. PMC3825572, F1
Text mining of the figure suggests these Homo sapiens genes: SOCS3, IL6, RELA, RELB, NFKB1, REL, NFKB2

Caption: Potential anti-inflammatory effects of estrogens on hypothalamic inflammatory processes induced by overnutrition. HFD feeding induces astrogliosis through activating NFκB pathway and releasing pro-inflammatory cytokines (IL-6). These astrocyte actions develop an inflammatory enviroment which could have detrimental effects on neurons such as the lack of leptin sensitivity as result of an increase in SOCS3 levels induced by inflammatory pathway activation in these cells and leading a positive energy balance. Estrogens are well-known for their protective effects in several cell types and thus, we hypothesize that estrogens could reduce astrocyte inflammatory phenotype through reducing fatty acids-activated NFkB activity and consequently decreasing inflammatory mediators synthesis. These astrocyte effects mediated by estrogens could be behind of the restoration of leptin signaling and sensitivity in neurons. ERs estrogen receptors; E2 estradiol; IL-6 Interleukin; NFκβ nuclear factor-κB; SOCS-3 suppressor of cytokine signaling 3
